EC 1.14.14.37: 4-hydroxyphenylacetaldehyde oxime monooxygenase (BRENDA)
Reaction: (E)-4-hydroxyphenylacetaldehyde oxime + [reduced NADPH-hemoprotein reductase] + O2 = (S)-4-hydroxymandelonitrile + [oxidized NADPH-hemoprotein reductase] + 2 H2O
Class: 4-hydroxyphenylacetaldehyde oxime monooxygenase
MetaCyc pathways: dhurrin biosynthesis; taxiphyllin biosynthesis
KEGG pathways: Biosynthesis of secondary metabolites; Cyanoamino acid metabolism

Protein:
- Sorghum bicolor, Hordeum vulgare [McFarlane 1975, Shimada 1977, Bak 1998, Nielsen 2002, Jensen 2011]
- CYP71E1 (O48958); Sorghum bicolor [Kahn 1999, Kristensen 2005, Gnanasekaran 2016, Clausen 2015, Kahn 1997, Bak 2000, Bavishi 2016]
- CYP71E1 (O48958) (L. Moench); Sorghum bicolor [Busk 2002]

Natural substrates and products:
- (E)-4-hydroxyphenylacetaldehyde oxime + [reduced NADPH-hemoprotein reductase] + O2 -> (S)-4-hydroxymandelonitrile + [oxidized NADPH-hemoprotein reductase] + 2 H2O; Sorghum bicolor [Jensen 2011]
- (E)-4-hydroxyphenylacetaldehyde oxime + [reduced NADPH-hemoprotein reductase] + O2 -> (S)-4-hydroxymandelonitrile + [oxidized NADPH-hemoprotein reductase] + 2 H2O (involved in dhurrin synthesis); Sorghum bicolor [Busk 2002]
- (E)-4-hydroxyphenylacetaldehyde oxime + [reduced NADPH-hemoprotein reductase] + O2 -> (S)-4-hydroxymandelonitrile + [oxidized NADPH-hemoprotein reductase] + 2 H2O (product: overall reaction); Sorghum bicolor [Clausen 2015]
- (E)-4-Hydroxyphenylacetaldehyde oxime -> (Z)-4-Hydroxyphenylacetaldehyde oxime; Sorghum bicolor [Clausen 2015]
- (Z)-3-methylbutanaloxime + [reduced NADPH-hemoprotein reductase] + O2 -> 2-hydroxy-3-methylbutyronitrile + [oxidized NADPH-hemoprotein reductase] + 2 H2O; Hordeum vulgare [Nielsen 2002]
- (Z)-4-hydroxyphenylacetaldehyde oxime -> 4-hydroxyphenylacetonitrile + H2O; Sorghum bicolor [Clausen 2015]
- 4-hydroxyphenylacetonitrile + [reduced NADPH-hemoprotein reductase] + O2 -> (S)-4-hydroxymandelonitrile + [oxidized NADPH-hemoprotein reductase] + H2O; Sorghum bicolor [Clausen 2015]

Substrates and products:
- CYP71E1 metabolizes aromatic oximes efficiently, whereas aliphatic oximes are slowly metabolized; Sorghum bicolor [Kahn 1999]
- (E)-4-hydroxyphenylacetaldehyde oxime + [reduced NADPH-hemoprotein reductase] + O2 -> (S)-4-hydroxymandelonitrile + [oxidized NADPH-hemoprotein reductase] + 2 H2O; Sorghum bicolor [McFarlane 1975, Shimada 1977, Bak 1998, Busk 2002]
- (E)-4-hydroxyphenylacetaldehyde oxime + [reduced NADPH-hemoprotein reductase] + O2 -> (S)-4-hydroxymandelonitrile + [oxidized NADPH-hemoprotein reductase] + 2 H2O (product: overall reaction); Sorghum bicolor [McFarlane 1975, Kahn 1997]
- (E)-4-hydroxyphenylacetaldehyde oxime + [reduced NADPH-hemoprotein reductase] + O2 -> (S)-4-hydroxymandelonitrile + [oxidized NADPH-hemoprotein reductase] + 2 H2O (product: overall reaction. NADPH is a much better cofactor for NADPH-hemoprotein reductase than NADH although NADH does support the entire catalytic cycle); Sorghum bicolor [Kahn 1999]
- (E)-4-Hydroxyphenylacetaldehyde oxime -> (Z)-4-Hydroxyphenylacetaldehyde oxime; Sorghum bicolor [Kahn 1997]
- (E)-phenylacetaldehyde oxime + [reduced NADPH-hemoprotein reductase] + O2 -> (S)-mandelonitrile + [oxidized NADPH-hemoprotein reductase] + 2 H2O (oxime dervied from phenylalanine, 35% of the activity with (E)-4-hydroxyphenylacetaldehyde oxime); Sorghum bicolor [Kahn 1999]
- (Z)-4-hydroxyphenylacetaldehyde oxime -> 4-hydroxyphenylacetonitrile + H2O; Sorghum bicolor [Kahn 1997]
- 2-hydroxy(p-hydroxyphenyl)acetaldoxime -> 4-hydroxymandelonitrile + H2O (poor substrate); Sorghum bicolor [Shimada 1977]
- 4-hydroxyphenylacetonitrile + [reduced NADPH-hemoprotein reductase] + O2 -> (S)-4-hydroxymandelonitrile + [oxidized NADPH-hemoprotein reductase] + H2O; Sorghum bicolor [Shimada 1977, Kahn 1997]
- L-tyrosine + 2 O2 + 2 [reduced NADPH-hemoprotein reductase] -> (E)-[4-hydroxyphenylacetaldehyde oxime] + 2 [oxidized NADPH-hemoprotein reductase] + CO2 + 3 H2O; Sorghum bicolor [Shimada 1977]

Cofactors:
- NADH (less effective than NADPH); Sorghum bicolor [McFarlane 1975]
- NADPH; Sorghum bicolor, Hordeum vulgare [McFarlane 1975, Shimada 1977, Nielsen 2002, Busk 2002, Jensen 2011]
- O2; Sorghum bicolor [McFarlane 1975, Shimada 1977]

Inhibitors (-):
- 2-hydroxy(p-hydroxyphenyl)acetaldoxime (in higher concentrations); Sorghum bicolor [Shimada 1977]

KM:
- 0.2 mM for p-hydroxyphenylacetaldoxime; Sorghum bicolor [Shimada 1977]
- 0.35 mM for p-hydroxyphenylacetonitrile; Sorghum bicolor [Shimada 1977]

Specific activity:
- 0.003 µmol/min/mg (conversion of p-hydroxyphenylacetaldoxime to p-hydrobenzaldehyde); Sorghum bicolor [McFarlane 1975]

Function:
- physiological function (a microsomal fraction from seedlings of Sorghum bicolor catalyzes the conversion of L-tyrosine to 4-hydroxymandelonitrile via 4-hydroxyphenylacetaldoxime); Sorghum bicolor [McFarlane 1975]
- physiological function (at all stages, the content of dhurrin correlates well with the activity of the two biosynthetic enzymes, CYP79A1 and CYP71E1, and with the protein and mRNA level for the two enzymes. During development, the activity of tyrosine N-monooxygenase CYP79A1 is lower than the activity of 4-hydroxyphenylacetaldehyde oxime monooxygenase CYP71E1, suggesting that CYP79A1 catalyzes the rate-limiting step in dhurrin synthesis); Sorghum bicolor [Busk 2002]
- physiological function (during biosynthesis of dhurrin, 4-hydroxyphenylacetonitrile functions as an intermediate, and not 2-hydroxy(4-hydroxyphenyl)-acetaldoxime); Sorghum bicolor [Shimada 1977]
- physiological function (full length CYP79A1, CYP71E1 and NADPH P450 oxidoreductase of the dhurrin pathway are reconstituted individually in nanoscale lipid patches, nanodiscs, and directly immobilized on unmodified gold electrodes. Cyclic voltammograms of CYP79A1 and CYP71E1 reveal reversible redox peaks with average midpoint potentials of 80 mV and 72 mV vs. Ag/AgCl, respectively. NADPH P450 oxidoreductase yields two pairs of redox peaks with midpoint potentials of 90 mV and -300 mV, respectively. The average heterogeneous electron transfer rate constant is calculated to be 1.5 per s); Sorghum bicolor [Bavishi 2016]
- physiological function (the biosynthetic pathway for the cyanogenic glucoside dhurrin in Sorghum involves the sequential production of (E)- and (Z)-4-hydroxyphenylacetaldoxime. Monooxygenae CYP79A1 catalyzes conversion of tyrosine to (E)-4-hydroxyphenylacetaldoxime, whereas monooxygenase CYP71E1 catalyzes conversion of (E)-4-hydroxyphenylacetaldoxime into the corresponding geometrical Z-isomer as required for its dehydration into a nitrile, the next intermediate in cyanogenic glucoside synthesis); Sorghum bicolor [Clausen 2015]
- physiological function (the enzyme is a multifunctional P450 catalyzing dehydration of (Z)-4-hydroxyphenylacetaldoxime to 4-hydroxyphenylacetonitrile and C-hydroxylation of 4-hydroxyphenylacetonitrile during biosynthesis of the cyanogenic glucoside beta-D-glucopyranosyloxy-(S)-4-hydroxymandelonitrile (dhurrin)); Sorghum bicolor [Kahn 1997]

Localisation:
- membrane; Sorghum bicolor [Jensen 2011, Clausen 2015]
- microsome; Sorghum bicolor [McFarlane 1975, Shimada 1977, Kahn 1999, Busk 2002]

Source tissue:
- leaf (the site of dhurrin synthesis shifts from leaves to stem during plant development. At all stages, the content of dhurrin correlates well with the activity of the two biosynthetic enzymes, CYP79A1 and CYP71E1, and with the protein and mRNA level for the two enzymes); Sorghum bicolor [Busk 2002]
- seed (maximal activity after 1 day of germination); Sorghum bicolor [Busk 2002]
- seedling; Sorghum bicolor, Hordeum vulgare [McFarlane 1975, Shimada 1977, Kahn 1999, Nielsen 2002]
- stem (the site of dhurrin synthesis shifts from leaves to stem during plant development. At all stages, the content of dhurrin correlates well with the activity of the two biosynthetic enzymes, CYP79A1 and CYP71E1, and with the protein and mRNA level for the two enzymes); Sorghum bicolor [Busk 2002]

Subunits:
- x * 55000, SDS-PAGE; Sorghum bicolor [Kahn 1997]

Molecular weight:
- 55000 Da (x * 55000, SDS-PAGE); Sorghum bicolor [Kahn 1997]

pH optimum:
- 7.8-8.4 (formation of p-hydroxybenzaldehyde from L-tyrosine in microsomal fractions); Sorghum bicolor [McFarlane 1975]

Stability:
- CYP71E1 is labile and prone to rapid denaturation at room temperature. CYP71E1 is isolated in the low spin form.; Sorghum bicolor [Kahn 1999]

Cloning:
- expression in Nicotiana tabacum; Sorghum bicolor [Clausen 2015]
- in Escherichia coli strain JM109; Sorghum bicolor [Bak 1998]

Purification:
- purification of heterologous expressed protein; Sorghum bicolor [Bak 1998]

Renaturation:
- reconstitution with NADPH-P450 oxidoreductase in micelles of L-alpha-dilauroyl phosphatidylcholine; Sorghum bicolor [Kahn 1997]

Application:
- agriculture (simultaneous expression of the two multifunctional sorghum cytochrome P450 enzymes CYP79A1 and CYP71E1 in tobacco and Arabidopsis leads to cyanogenic plants. In transgenic plants expressing CYP79A1 as well as CYP71E1, the activity of CYP79A1 is higher than that of CYP71E1, resulting in the accumulation of several 4-hydroxyphenylacetaldoxime-derived products in the addition to those derived from 4-hydroxymandelonitrile. In transgenic Arabidopsis expressing CYP71E1, this enzyme and the enzymes of the pre-existing glucosinolate pathway compete for the 4-hydroxyphenylacetaldoxime as substrate, resulting in the formation of small amounts of 4-hydroxybenzylglucosinolate); Sorghum bicolor [Bak 2000]
- agriculture (transgenic Arabidopsis thaliana plants expressing CYP79A1, CYP71E1, and UGT85B1 from Sorghum bicolor, i.e. the entire biosynthetic pathway for the tyrosine-derived cyanogenic glucoside dhurrin, accumulate 4% dry-weight dhurrin with marginal inadvertent effects on plant morphology, free amino acid pools, transcriptome, and metabolome. Plants expressing only CYP79A1 accumulate 3% dry weight of the tyrosine-derived glucosinolate, 4-hydroxybenzylglucosinolate with no morphological pleitropic effects. Insertion of CYP79A1 plus CYP71E1 results in stunted plants, transcriptome alterations, accumulation of numerous glucosides derived from detoxification of intermediates in the dhurrin pathway, and in loss of the brassicaceae-specific UV protectants sinapoyl glucose and sinapoyl malate and kaempferol glucosides. The accumulation of glucosides in the plants expressing CYP79A1 and CYP71E1 is not accompanied by induction of glycosyltransferases); Sorghum bicolor [Kristensen 2005]
- analysis (direct electrochemical investigation of plant cytochrome P450s by nanodisc technology. Full length CYP79A1, CYP71E1 and NADPH P450 oxidoreductase of the dhurrin pathway are reconstituted individually in nanoscale lipid patches, nanodiscs, and directly immobilized on unmodified gold electrodes. Cyclic voltammograms of CYP79A1 and CYP71E1 reveal reversible redox peaks with average midpoint potentials of 80 mV and 72 mV vs. Ag/AgCl, respectively. NADPH P450 oxidoreductase yields two pairs of redox peaks with midpoint potentials of 90 mV and -300 mV, respectively. The average heterogeneous electron transfer rate constant is calculated to be 1.5 per s); Sorghum bicolor [Bavishi 2016]
- biotechnology (engineering of the dhurrin pathway from Sorghum bicolor into the chloroplasts of Nicotiana tabacum. The entire pathway can be introduced into the chloroplast by integrating membrane-bound cytochrome P450 enzymes CYP79A1, CYP71E1, and soluble glucosyltransferase UGT85B1 into a neutral site of the Nicotiana tabacum chloroplast genome. The two P450s and the UGT85B1 are functional when expressed in the chloroplasts and convert endogenous tyrosine into dhurrin using electrons derived directly from the photosynthetic electron transport chain, without the need for the presence of an NADPH-dependent P450 oxidoreductase. The dhurrin produced in the engineered plants amounts to 0.1-0.2% of leaf dry weight compared to 6% in sorghum); Sorghum bicolor [Gnanasekaran 2016]
- biotechnology (in vitro reconstitution of the entire dhurrin biosynthetic pathway from tyrosine is accomplished by the insertion of CYP79 (tyrosine N-hydroxylase), P450ox, and NADPH-P450 oxidoreductase in lipid micelles in the presence of uridine diphosphate glucose glucosyltransferase); Sorghum bicolor [Kahn 1997]

Names used:
- CYP71E; Hordeum vulgare [Nielsen 2002]
- CYP71E1; Sorghum bicolor [Busk 2002, Kristensen 2005, Jensen 2011, Gnanasekaran 2016]

References:
[McFarlane 1975] McFarlane, I.J.; Lees, E.M Conn, E.E.: The in vitro biosynthesis of dhurrin, the cyanogenic glycoside of Sorghum bicolor (1975), J. Biol. Chem., 250, 4708-4713.
[Shimada 1977] Shimada, M.; Conn, E.E. The enzymatic conversion of p-hydroxyphenylacetaldoxime to p-hydroxymandelonitrile (1977), Arch. Biochem. Biophys., 180, 199-207.
[Bak 1998] Bak, S.; Kahn, R.A.; Nielsen, H.L.; Moeller, B.L.; Halkier, B.A. Cloning of three A-type cytochromes P450, CYP71E1, CYP98, and CYP99 from Sorghum bicolor (L:) Moench by a PCR approach and identification by expression in Escherichia coli of CYP71E1 as a multifunctional cytochrome P450 in the biosynthesis of the cyanogenic glucoside dhurrin (1998), Plant Mol. Biol., 36, 393-405.
[Kahn 1999] Kahn, R.A.; Fahrendorf, T.; Halkier, B.A.; Moller, B.L. Substrate specificity of the cytochrome P450 enzymes CYP79A1 and CYP71E1 involved in the biosynthesis of the cyanogenic glucoside dhurrin in Sorghum bicolor (L.) Moench (1999), Arch. Biochem. Biophys., 363, 9-18.
[Nielsen 2002] Nielsen, K.A.; Olsen, C.E.; Pontoppidan, K.; Moller, B.L. Leucine-derived cyano glucosides in barley (2002), Plant Physiol., 129, 1066-1075.
[Busk 2002] Busk, P.K.; Moller, B.L. Dhurrin synthesis in sorghum is regulated at the transcriptional level and induced by nitrogen fertilization in older plants (2002), Plant Physiol., 129, 1222-1231.
[Kristensen 2005] Kristensen, C.; Morant, M.; Olsen, C.E.; Ekstrom, C.T.; Galbraith, D.W.; Moller, B.L.; Bak, S. Metabolic engineering of dhurrin in transgenic Arabidopsis plants with marginal inadvertent effects on the metabolome and transcriptome (2005), Proc. Natl. Acad. Sci. USA, 102, 1779-1784.
[Jensen 2011] Jensen, K.; Osmani, S.A.; Hamann, T.; Naur, P.; Moller, B.L. Homology modeling of the three membrane proteins of the dhurrin metabolon: catalytic sites, membrane surface association and protein-protein interactions (2011), Phytochemistry, 72, 2113-2123.
[Gnanasekaran 2016] Gnanasekaran, T.; Karcher, D.; Nielsen, A.Z.; Martens, H.J.; Ruf, S.; Kroop, X.; Olsen, C.E.; Motawie, M.S.; Pribil, M.; M?ller, B.L.; Bock, R.; Jensen, P.E. Transfer of the cytochrome P450-dependent dhurrin pathway from Sorghum bicolor into Nicotiana tabacum chloroplasts for light-driven synthesis (2016), J. Exp. Bot., 67, 2495-2506.
[Clausen 2015] Clausen, M.; Kannangara, R.M.; Olsen, C.E.; Blomstedt, C.K.; Gleadow, R.M.; Jorgensen, K.; Bak, S.; Motawie, M.S.; Moller, B.L. The bifurcation of the cyanogenic glucoside and glucosinolate biosynthetic pathways (2015), Plant J., 84, 558-573.
[Kahn 1997] Kahn, R.A.; Bak, S.; Svendsen, I.; Halkier, B.A.; Moller, B.L. Isolation and reconstitution of cytochrome P450ox and in vitro reconstitution of the entire biosynthetic pathway of the cyanogenic glucoside dhurrin from sorghum (1997), Plant Physiol., 115, 1661-1670.
[Bak 2000] Bak, S.; Olsen, C.E.; Halkier, B.A.; Moller, B.L. Transgenic tobacco and Arabidopsis plants expressing the two multifunctional sorghum cytochrome P450 enzymes, CYP79A1 and CYP71E1, are cyanogenic and accumulate metabolites derived from intermediates in Dhurrin biosynthesis (2000), Plant Physiol., 123, 1437-1448.
[Bavishi 2016] Bavishi, K.; Laursen, T.; Martinez, K.; Moller, B.; Della Pia, E. Application of nanodisc technology for direct electrochemical investigation of plant cytochrome P450s and their NADPH P450 oxidoreductase (2016), Sci. Rep., 6, 29459.